7,8-dihydroneopterin-3'-phosphate glycolaldehyde-phosphate-lyase [6-(hydroxymethyl)-7,8-dihydropterin-forming]
KEGG reaction R11718

## Equation
Dihydroneopterin phosphate <=> 6-(Hydroxymethyl)-7,8-dihydropterin + Glycolaldehyde phosphate

## Compounds
- 6-(Hydroxymethyl)-7,8-dihydropterin (C01300, C7H9N5O2)
- Dihydroneopterin phosphate (C05925, C9H14N5O7P)
- Glycolaldehyde phosphate (C21614, C2H5O5P)

## Substrate-product pairs
- Dihydroneopterin phosphate / Glycolaldehyde phosphate (RC00721)
- 6-(Hydroxymethyl)-7,8-dihydropterin / Dihydroneopterin phosphate (RC00943)

## Pathways
- Folate biosynthesis (map00790)
- Metabolic pathways (map01100)

## Enzymes
- dihydroneopterin phosphate aldolase (EC 4.1.2.59)

## Orthologs
- dihydroneopterin phosphate aldolase (K22102)

## Cross-references
- RHEA: 51019
